multiple organisms: enzymatic reactions outside pathways, EC 2.9

Source: MetaCyc

Reactions:
- selenophosphate + a 5-methylaminomethyl-2-thiouridine34 in tRNA + geranyl diphosphate + H2O => a 5-methylaminomethyl-2-selenouridine34 in tRNA + (2E)-3,7-dimethylocta-2,6-diene-1-thiol + diphosphate + phosphate (EC 2.9.1.3; RXN0-2281)
   enzyme: tRNA 2-selenouridine synthase [Escherichia coli], encoded by selU (b0503); located in cytosol
